Possible Homo sapiens genes, matched automatically to the figure's text: IGF1, MTOR, TGFA, PDGFB
Possible Mus musculus genes, matched automatically to the figure's text: ras, Mtor, Tgfa

Caption: Metabolic control involved in aging and on the cardiovascular system. IGF-1, mTOR, AMPK, SIRT1, p53, and ROS are key regulators in metabolic control. Many of these pathways are complex involving crosstalk between them, with many paradoxical effects. The stimulation of the IGF-1 pathway by insulin promotes PI3K/AKT pathway activation, which induces the exclusion of FOXO from the nucleus, inhibiting its function; in addition, IGF-1 activates eNOS, increasing NO availability, improving the vascular function. IGF-1 also activates the RAS/p38MAPK pathway inducing mechanisms of cell growth and proliferation. Finally, IGF-1 stimulates vesicles containing GLUT-4 to the cell membrane, promoting the uptake of glucose, the main cellular energy substrate. There are also other two glucose transporters that help in glucose uptake such as GLUT-1 and GLUT-3; the last one can be downregulated by p53 via Nf-kB. Under normal conditions, mostly, pyruvate is directed to the mitochondria, producing ATP by OXPHOS. In age, NAD+ levels decrease, driving towards a loss in SIRT1 activity, resulting in mitochondrial dysfunction via PGC-1α/β and HIF-α. Thus, pyruvate is directed to lactate production, even in the presence of O2, a process known as “the Warburg effect”. This metabolic shift is essential for increasing biomass, stimulating cell growth, proliferation, and differentiation, which promote angiogenesis. In this way, a mitochondrial dysfunction results in a decreased ATP production, activating AMPK. This protein stimulates autophagy, generating energy for the cell. In addition, it stimulates p53, which inhibit the uptake and conversion of glucose, to stimulate OXPHOS activity, generating an antiproliferative effect. Finally, ROS produced by mitochondrial dysfunction stimulates several signalling pathways, such as AMPK, but also activates AKT, which stimulates mTOR, being the redox potential the major regulator of this balance.
Paper: Aging: Molecular Pathways and Implications on the Cardiovascular System. Arthur José Pontes Oliveira de Almeida, et al. Oxid Med Cell Longev. 2017;2017:7941563. PMC5569936, F7
Pathway figure: Metabolic control involved in aging and on the cardiovascular system
